RHEA:19325: 4-hydroxyquinoline 3-monooxygenase

Enzyme classification: EC 1.14.13.62, 4-hydroxyquinoline 3-monooxygenase
Equation: quinolin-4-ol + NADH + O2 + H(+) = quinoline-3,4-diol + NAD(+) + H2O
Left side:
- quinolin-4-ol: CHEBI:15815; formula C9H7NO, charge 0; SMILES Oc1ccnc2ccccc12
- NADH [NADH(2−)]: CHEBI:57945; formula C21H27N7O14P2, charge -2; SMILES NC(=O)C1=CN([C@@H]2O[C@H](COP(=O)([O-])OP(=O)([O-])OC[C@H]3O[C@@H](n4cnc5c(N)ncnc54)[C@H](O)[C@@H]3O)[C@@H](O)[C@H]2O)C=CC1
- O2 [dioxygen]: CHEBI:15379; formula O2, charge 0; SMILES O=O
- H(+) [hydron]: CHEBI:15378; formula H, charge 1; SMILES [H+]
Right side:
- quinoline-3,4-diol: CHEBI:28788; formula C9H7NO2, charge 0; SMILES Oc1cnc2ccccc2c1O
- NAD(+) [NAD(1−)]: CHEBI:57540; formula C21H26N7O14P2, charge -1; SMILES NC(=O)c1ccc[n+]([C@@H]2O[C@H](COP(=O)([O-])OP(=O)([O-])OC[C@H]3O[C@@H](n4cnc5c(N)ncnc54)[C@H](O)[C@@H]3O)[C@@H](O)[C@H]2O)c1
- H2O [water]: CHEBI:15377; formula H2O, charge 0; SMILES O
Reaction SMILES (left to right): OC1=CC=NC2=C1C=CC=C2.NC(=O)C1=CN([C@@H]2O[C@H](COP(=O)([O-])OP(=O)([O-])OC[C@H]3O[C@@H](N4C=NC5=C4N=CN=C5N)[C@H](O)[C@@H]3O)[C@@H](O)[C@H]2O)C=CC1.O=O.[H+]>>OC1=C(O)C2=C(C=CC=C2)N=C1.NC(=O)C1=CC=C[N+]([C@@H]2O[C@H](COP(=O)([O-])OP(=O)([O-])OC[C@H]3O[C@@H](N4C=NC5=C4N=CN=C5N)[C@H](O)[C@@H]3O)[C@@H](O)[C@H]2O)=C1.[H]O[H]
Status: approved, chemically balanced.
Gene Ontology function: GO:0047093 4-hydroxyquinoline 3-monooxygenase activity
Cross-references: MetaCyc 1.14.13.62-RXN; KEGG R05154

Literature: PMID:1627263
